PNC1 (SGD:S000003005)
GO-CAM causal activity model. Organism: Saccharomyces cerevisiae S288C.

Annotated activities:
- PNC1 acts in rDNA heterochromatin formation [PMID 11901108]
- PNC1 acts in negative regulation of DNA amplification [PMID 26195783]
- PNC1 acts in subtelomeric heterochromatin formation [PMID 11901108]
- PNC1 acts in nicotinate nucleotide salvage [PMID 11901108]
- PNC1 has nicotinamidase activity [PMID 19381334]
- PNC1 has zinc ion binding [PMID 30358795]
Other statements:
- PNC1 (located in cytoplasm) [PMID 22842922]
- PNC1 (located in nucleus) [PMID 12736687]
- PNC1 (located in peroxisome) [PMID 12736687]